SynGO synapse annotation of Gna13
Organism: Mus musculus
Type: Gene Ontology causal activity model
Rationale: Fig. 2. Gα13 proteins are required for GABA-B receptor-induced JNK phosphorylation. Fig. 3. Activation of the GABA-B receptor leads to Gα13 protein activation. Fig. 5. GABA-B receptor increases PSD95 phosphorylation and synaptic accumulation. Figure S5: Gα13 but not ERK1/2 is involved in GABA-B receptor-mediated PSD95 phosphorylation and dendrite accumulation in cerebellar granule neurons (CGNs). Fig. 6. Gα13 -JNK is involved in GABA-B receptor-mediated neuronal protection.. Experimental description: M&M: "Briefly, 7-day-old KunMing mice pups obtained from ..." "To generate a construct encoding the C-terminal Gα13 (amino acids 322 to 378), short complimentary oligonucleotides encoding the peptide sequences were obtained from the Gα13 cDNA, which was generously donated by P. Rondard (Institut de Génomique Fonctionnelle, France)."
Gene products: Gna13

Annotated activities:
1. activity of Gna13 [PMID 34665640]
   part of: regulation of postsynapse assembly (occurs in cerebellum) [PMID 34665640]